MS4A1 (membrane-spanning 4-domains, subfamily A, member 1)
Signalling relations curated in SPIKE. Organism: Homo sapiens.

- Upstream: SPI1 regulates (effect not stated) MS4A1 by transcription regulation [Himmelmann 1997, PMID 9354667]
- Interacts with: CD40 (IP) [PMID 16189514]; FYN (IP) [PMID 16713569]